Organism: Haemophilus influenzae (strain PittEE)

Member: 7-cyano-7-deazaguanine synthase, gene queC (CGSHiEE_06085), UniProt A5UCR9, EC 6.3.4.20
  7-carboxy-7-carbaguanine + NH4(+) + 2 ATP => 7-cyano-7-carbaguanine + 2 AMP + 2 diphosphate + 2 H(+) [RHEA:27982]
  7-carboxy-7-carbaguanine + ATP + H(+) => 7-carboxyadenylyl-7-carbaguanine + diphosphate [RHEA:85175]
  7-carboxyadenylyl-7-carbaguanine + NH4(+) => 7-amido-7-carbaguanine + AMP + 2 H(+) [RHEA:85179]
  7-amido-7-carbaguanine + ATP => 7-iminomethyladenylyl-7-carbaguanine + diphosphate [RHEA:85183]
  7-iminomethyladenylyl-7-carbaguanine => 7-cyano-7-carbaguanine + AMP + H(+) [RHEA:85187]
  Cofactors: Zn(2+)
  Evidence for the pathway: by sequence model

Pathway: 7-cyano-7-deazaguanine biosynthesis (purine metabolism) in Haemophilus influenzae (strain PittEE).
